Possible Homo sapiens genes, matched automatically to the figure's text: FOXN3, MIR135A2, GUCY2C, ADAM19, TCF12, PSAP, TLE1, TCF3, GPRIN3, PAX5, TNIK, PITX1, EBF1, SRGAP3, STAM, IQGAP2, ADCY5

Caption: Ingenuity Pathway Analysis identified MapK as second Top network signaling Hub where the shaded shapes indicate the candidate genes from current study. Dotted line indicates an indirect cellular interaction and solid lines indicate a physical interaction between genes. Molecules are identified with their HUGO symbol. Different shapes (diamond, circle or rectangles) of the nodes represent functional classification of the genes shown.
Paper: Detecting gene-gene interactions in prostate disease in African American men. R Renee Reams, et al. Infect Agent Cancer. 2011;6(Suppl 2):S1-S1. PMC3194179, F3
Pathway figure: Ingenuity Pathway Analysis identified MapK as second Top network signaling Hub where the shaded shapes indicate the candidate genes from current study
